EC 2.1.1.291: (R,S)-reticuline 7-O-methyltransferase (BRENDA)
MetaCyc pathways: papaverine biosynthesis
KEGG pathways: Biosynthesis of secondary metabolites; Isoquinoline alkaloid biosynthesis

Protein:
- Papaver somniferum [Weid 2004]
- 7OMT (Q6WUC2); Papaver somniferum [Ounaroon 2003]

Reaction and mechanism:
- S-adenosyl-L-methionine + (S)-reticuline = S-adenosyl-L-homocysteine + (S)-laudanine ((1)); Papaver somniferum [Ounaroon 2003]

Natural substrates and products:
- S-adenosyl-L-methionine + (R)-reticuline -> S-adenosyl-L-homocysteine + (R)-laudanine (the enzyme is involved in tetrahydrobenzylisoquinoline biosynthesis); Papaver somniferum [Ounaroon 2003]
- S-adenosyl-L-methionine + (S)-reticuline -> S-adenosyl-L-homocysteine + (S)-laudanine (the enzyme is involved in tetrahydrobenzylisoquinoline biosynthesis); Papaver somniferum [Ounaroon 2003]

Substrates and products:
- (R)-protosinomenine and (R,S)-isoorientaline are O-methylated at C-6. The ration of kcat/Km for C-7 O-methylation compared to C6-O-methylation is 3.8:1; Papaver somniferum [Ounaroon 2003]
- S-adenosyl-L-methionine + (R)-reticuline -> S-adenosyl-L-homocysteine + (R)-laudanine (the enzyme methylates (S)- and (R)-reticuline with equal efficiency); Papaver somniferum [Ounaroon 2003]
- S-adenosyl-L-methionine + (R,S)-orientaline -> ?; Papaver somniferum [Ounaroon 2003]
- S-adenosyl-L-methionine + (S)-reticuline -> S-adenosyl-L-homocysteine + (S)-laudanine (the enzyme methylates (S)- and (R)-reticuline with equal efficiency); Papaver somniferum [Ounaroon 2003]
- S-adenosyl-L-methionine + guaiacol -> ?; Papaver somniferum [Ounaroon 2003]
- S-adenosyl-L-methionine + isovanillic acid -> ?; Papaver somniferum [Ounaroon 2003]

KM:
- 0.014 mM for isovanillic acid (pH 8.0, 35°C); Papaver somniferum [Ounaroon 2003]
- 0.016 mM for (S)-reticuline (pH 8.0, 35°C); Papaver somniferum [Ounaroon 2003]
- 0.017 mM for (R)-reticuline (pH 8.0, 35°C); Papaver somniferum [Ounaroon 2003]
- 0.017 mM for guaiacol (pH 8.0, 35°C); Papaver somniferum [Ounaroon 2003]
- 0.15 mM for S-adenosyl-L-methionine (pH 8.0, 35°C, cosubstrate isovanillic acid); Papaver somniferum [Ounaroon 2003]
- 0.31 mM for S-adenosyl-L-methionine (pH 8.0, 35°C, cosubstrate guaiacol or (R)-reticuline); Papaver somniferum [Ounaroon 2003]
- 0.36 mM for S-adenosyl-L-methionine (pH 8.0, 35°C, cosubstrate (S)-reticuline); Papaver somniferum [Ounaroon 2003]

kcat:
- 0.02 s-1 for isovanillic acid (pH 8.0, 35°C); Papaver somniferum [Ounaroon 2003]
- 0.07 s-1 for (R)-reticuline (pH 8.0, 35°C); Papaver somniferum [Ounaroon 2003]
- 0.07 s-1 for (S)-reticuline (pH 8.0, 35°C); Papaver somniferum [Ounaroon 2003]
- 0.1 s-1 for guaiacol (pH 8.0, 35°C); Papaver somniferum [Ounaroon 2003]

kcat/KM:
- 4.2 mM-1 s-1 for (R)-reticuline (pH 8.0, 35°C); Papaver somniferum [Ounaroon 2003]
- 4.5 mM-1 s-1 for (S)-reticuline (pH 8.0, 35°C); Papaver somniferum [Ounaroon 2003]
- 5.9 mM-1 s-1 for guaiacol (pH 8.0, 35°C); Papaver somniferum [Ounaroon 2003]

Function:
- physiological function (the enzyme is involved in in tetrahydrobenzylisoquinoline biosynthesis); Papaver somniferum [Ounaroon 2003]

Source tissue:
- fruit capsule (the enzyme is found predominantly in parenchyma cells within the vascular bundle); Papaver somniferum [Weid 2004]
- root (the enzyme is found in the pericycle within the stele); Papaver somniferum [Weid 2004]
- stem (the enzyme is found predominantly in parenchyma cells within the vascular bundle); Papaver somniferum [Weid 2004]
- vascular bundle (the enzyme is found predominantly in parenchyma cells within the vascular bundle); Papaver somniferum [Weid 2004]

Subunits:
- dimer (2 * 39841, calculated from sequence); Papaver somniferum [Ounaroon 2003]
- dimer (2 * 43000, SDS-PAGE); Papaver somniferum [Ounaroon 2003]

Molecular weight:
- 39841 Da (2 * 39841, calculated from sequence); Papaver somniferum [Ounaroon 2003]
- 43000 Da (2 * 43000, SDS-PAGE); Papaver somniferum [Ounaroon 2003]
- 85000 Da (gel filtration); Papaver somniferum [Ounaroon 2003]

pH optimum:
- 7.5 (isovanillic acid); Papaver somniferum [Ounaroon 2003]
- 7.5-9 (methylation of (R,S)-isoorientaline); Papaver somniferum [Ounaroon 2003]
- 8 (methylation of guaiacol, (R)-reticuline and (S)-reticuline); Papaver somniferum [Ounaroon 2003]
- 9 (methylation of (R)-protosinomenine); Papaver somniferum [Ounaroon 2003]

Temperature optimum:
- 37 °C (methylation of guaiacol, (R)-reticuline and (S)-reticuline); Papaver somniferum [Ounaroon 2003]
- 37-41 °C (methylation of (R,S)-isoorientaline and isovanillic acid); Papaver somniferum [Ounaroon 2003]
- 39 °C (methylation of (R)-protosinomenine); Papaver somniferum [Ounaroon 2003]

Cloning:
- the recombinant protein is then expressed in Spodoptera frugiperda Sf9 cells in a baculovirus expression vector; Papaver somniferum [Ounaroon 2003]

References:
[Weid 2004] Weid, M.; Ziegler, J.; Kutchan, T.M. The roles of latex and the vascular bundle in morphine biosynthesis in the opium poppy, Papaver somniferum (2004), Proc. Natl. Acad. Sci. USA, 101, 13957-13962.
[Ounaroon 2003] Ounaroon, A.; Decker, G.; Schmidt, J.; Lottspeich, F.; Kutchan, T.M. (R,S)-Reticuline 7-O-methyltransferase and (R,S)-norcoclaurine 6-O-methyltransferase of Papaver somniferum - cDNA cloning and characterization of methyl transfer enzymes of alkaloid biosynthesis in opium poppy (2003), Plant J., 36, 808-819.